Curated chemical-gene interactions, Comparative Toxicogenomics Database
Organism: Mus musculus

Interactions in context:
- the compound inhibits the reaction [APOBEC3B protein results in decreased amination of Decitabine] (PMID 18398609)
- [the compound results in decreased activity of APOBEC3B protein] which results in increased susceptibility to Decitabine (PMID 18398609)

Compound: pyrimidin-2-one beta-ribofuranoside (MeSH C009131)
